Organism: Homo sapiens
Modification: phosphorylation

Substrates and sites (the sources may list a subunit or partner of the modifying enzyme):
ACTR2: Thr237 [PhosphoSite]; Thr238 [PhosphoSite]
CCP110: Ser98 [PhosphoSite, REACH, RLIMS-P, Sparser; PMID 28562169, 33777739]
CEP131: Ser21 [PhosphoSite, REACH; PMID 33777739]; Ser78 [PhosphoSite, REACH, Sparser; PMID 30804208, 34400346]; Thr205 [PhosphoSite, REACH; PMID 33777739]
CPAP: Ser595 [PhosphoSite, Reactome, SIGNOR, dbPTM; PMID 20531387]
FBXW5: Ser151 [PhosphoSite, RLIMS-P, SIGNOR, Sparser, dbPTM; PMID 21725316]
NEDD1: Thr23 [PhosphoSite]; Thr303 [PhosphoSite]; Ser325 [PhosphoSite, SIGNOR; PMID 33351100]; Ser338 [PhosphoSite]; Ser404 [PhosphoSite]; Ser568 [PhosphoSite]
NEK7: Ser204 [PhosphoSite, REACH, Sparser; PMID 33777739]
PCM1: Ser372 [PhosphoSite, REACH, RLIMS-P, SIGNOR, Sparser; PMID 26755742, 28712572, 29171762]
[this protein]: Ser22 [PhosphoSite]; Thr170 [PhosphoSite, RLIMS-P; PMID 26101219, 27911707]; Tyr177 [PhosphoSite]; Ser305 [PhosphoSite, RLIMS-P, SIGNOR; PMID 20032307, 20920249, 25174401, 27796307]
PPP1R16B: Ser69 [PhosphoSite]
STIL: Ser428 [PhosphoSite, REACH, Sparser; PMID 33280275, 33402398]; Ser1116 [PhosphoSite, REACH, RLIMS-P, Sparser; PMID 25342035, 26101219, 27112295, 33280275]
TUBGCP6: Ser392 [SIGNOR; PMID 22302995]; Ser1060 [SIGNOR; PMID 22302995]; Ser1087 [SIGNOR; PMID 22302995]; Ser1114 [SIGNOR; PMID 22302995]; Ser1168 [SIGNOR; PMID 22302995]; Ser1176 [SIGNOR; PMID 22302995]; Ser1195 [SIGNOR; PMID 22302995]; Ser1249 [SIGNOR; PMID 22302995]; Ser1437 [SIGNOR; PMID 22302995]; Ser1465 [SIGNOR; PMID 22302995]

Enzyme: PLK4
Protein name: Serine/threonine-protein kinase PLK4